Scnn1b Myd88 mouse PMID:22419116
GO-CAM causal activity model. Organism: Mus musculus.

Activities:
1. activity of Scnn1b [direct assay, genetic interaction: PMID 22419116]
   occurs in: pulmonary alveolus epithelium [PMID 22419116]
   is causally upstream of or within step 6 (neutrophil-mediated killing of bacterium) [direct assay, genetic interaction: PMID 22419116]

2. activity of Scnn1b [direct assay, genetic interaction: PMID 22419116]
   occurs in: pulmonary alveolus epithelium [PMID 22419116]
   is causally upstream of or within step 8 (neutrophil activation involved in immune response) [direct assay, genetic interaction: PMID 22419116]

3. activity of Scnn1b [direct assay: PMID 22419116]
   occurs in: pulmonary alveolus epithelium [PMID 22419116]
   is causally upstream of or within step 4 (mucus secretion) [direct assay: PMID 22419116]

4. mucus secretion
   part of: lung alveolus development [PMID 22419116]

5. activity of Myd88 [genetic interaction: PMID 22419116]
   occurs in: pulmonary alveolus epithelium [PMID 22419116]
   is causally upstream of or within step 6 (neutrophil-mediated killing of bacterium) [genetic interaction: PMID 22419116]

6. neutrophil-mediated killing of bacterium
   part of: inflammatory response [PMID 22419116]

7. activity of Myd88 [genetic interaction: PMID 22419116]
   occurs in: pulmonary alveolus epithelium [PMID 22419116]
   is causally upstream of or within step 8 (neutrophil activation involved in immune response) [genetic interaction: PMID 22419116]

8. neutrophil activation involved in immune response
   part of: inflammatory response [PMID 22419116]

Gene products: Myd88, Scnn1b